EC 4.1.1.22: histidine decarboxylase (BRENDA) (part 4 of 5)
Reaction: L-histidine = histamine + CO2

Protein in Raoultella planticola: studied in [Guirard 1987, Kamath 1991, Moya-Garcia 2006]; hdc (Q83UY1) [Takahashi 2003]; 14% of the strains are positive for histidine decarboxylase [Wauters 2004]; strain ATCC 43176 [Kanki 2007]; hdc (P28578) (i.e. Raoultella planticola) [Okigami 2006]; hdc (P28578) (i.e. Klebsiella planticola) [Bjornsdottir-Butler 2017]
Natural substrates and products in Raoultella planticola: L-histidine -> histamine + CO2 [Takahashi 2003, Okigami 2006, Bjornsdottir-Butler 2017]; L-histidine -> histamine + CO2 (histamine-producing bacteria, such as Raoultella planticola, possess histidine decarboxylase, which is responsible for histamine fish poisoning due to to the ingestion of fish containing high levels of histamine produced by the bacteria) [Kanki 2007]; L-histidine -> histamine + CO2 (the enzyme has roles in inflammatory and neurological diseases, and in progression of several cancer types) [Moya-Garcia 2006]; biocomputational analysis of the evolutionary specificity-determinants in decreasing order: Y279, D315, P85, M97, S77, L132, R361, Y83, D348, S112, Q150, G40, L377, R415, A82, W75, P70, R286, L285, and I430, overview [Moya-Garcia 2006]
Substrates and products in Raoultella planticola: L-His -> Histamine + CO2 [Guirard 1987, Kamath 1991]; L-histidine -> histamine + CO2 [Kanki 2007]; L-histidine -> histamine + CO2 (the enzyme is a group II pyridoxal 5-phosphate-dependent L-amino acid decarboxylase, L-aaDCII) [Moya-Garcia 2006]; L-histidine -> histamine + CO2 (structure-function relationship, molecular modeling, overview) [Okigami 2006]
Cofactors in Raoultella planticola: pyridoxal 5'-phosphate (contains 1 mol of pyridoxal 5'-phosphate per mol of subunit) [Guirard 1987, Kamath 1991]; pyridoxal 5'-phosphate (dependent on) [Moya-Garcia 2006]; pyridoxal 5'-phosphate (dependent on, binding structure involving a Schiff base, overview) [Okigami 2006]
Inhibitors (-) in Raoultella planticola: alpha-Fluoromethylhistidine [Guirard 1987]; alpha-Methylhistidine [Guirard 1987]; carnosine [Guirard 1987]; dithiothreitol [Guirard 1987]; Histidine methyl ester [Guirard 1987]; Hydrazine sulfate [Guirard 1987]; NaCl [Kanki 2007]
KM in Raoultella planticola: 2.4 mM for L-His [Guirard 1987]; 2.5 mM for L-His [Kamath 1991]
Specific activity in Raoultella planticola: 123 µmol/min/mg [Guirard 1987]; 80.5 µmol/min/mg [Kamath 1991]; 136 µmol/min/mg (purified recombinant enzyme) [Kanki 2007]
Subunits in Raoultella planticola: dimer (2 * and 4 * 42500, SDS-PAGE) [Guirard 1987]; tetramer (4 * and 2 * 42500, SDS-PAGE) [Guirard 1987]; monomeric structure modeling [Moya-Garcia 2006]; structure-function relationship, molecular modeling, overview [Okigami 2006]
Molecular weight in Raoultella planticola: 42500 Da (2 * and 4 * 42500, SDS-PAGE) [Guirard 1987]; 42500 Da (4 * and 2 * 42500, SDS-PAGE) [Guirard 1987]
pH optimum in Raoultella planticola: 6.5 [Guirard 1987, Kamath 1991, Kanki 2007]
pH range in Raoultella planticola: 4.5-8.5 (abrupt decrease at pH 4.5) [Kanki 2007]
Temperature optimum in Raoultella planticola: 40 °C [Kanki 2007]
Temperature range in Raoultella planticola: 4-50 °C (50% of maximal activity at 50°C, no activity at 60°C) [Kanki 2007]
Thermal stability in Raoultella planticola: 50-60 °C (heat resistance analysis of the enzyme at 50-100°C, and determination of D-value 1.9-4.3 and z-value 22.0 for the Raoultella planticola strain, isolated from tuna, at 50-65°C. The enzyme is inactivated at 60°C) [Bjornsdottir-Butler 2017]
Storage in Raoultella planticola: -20°C, purified recombinant enzyme, 3 months [Kanki 2007]
Cloning in Raoultella planticola: expression in Escherichia coli [Kamath 1991]; DNA and amino acid sequence analysis, phylogenetic tree, biocomputational analysis of the evolutionary specificity-determinants in decreasing order: Y279, D315, P85, M97, S77, L132, R361, Y83, D348, S112, Q150, G40, L377, R415, A82, W75, P70, R286, L285, and I430, overview [Moya-Garcia 2006]; DNA and amino acid sequence analysis and comparison, intron-exon relationships, phylogenetic analysis, overview [Okigami 2006]; gene hdc, recombinant expression of His-tagged enzyme in Escherichia coli [Bjornsdottir-Butler 2017]
Purification in Raoultella planticola: recombinant His-tagged enzyme from Escherichia coli by cobalt affinity chromatography [Bjornsdottir-Butler 2017]
Names used in Raoultella planticola: HDC [Takahashi 2003, Kanki 2007, Okigami 2006, Bjornsdottir-Butler 2017]; DCHS [Moya-Garcia 2006]

Protein in Klebsiella aerogenes: studied in [Guirard 1987, Kamath 1991, Zou 2015]; all strains are positive for histidine decarboxylase [Wauters 2004]; hdc (P28577) (i.e. Aerobacter aerogenes) [Okigami 2006]; hdc (P28577) (i.e. Klebsiella aerogenes) [Bjornsdottir-Butler 2017]
Natural substrates and products in Klebsiella aerogenes: L-histidine -> histamine + CO2 [Okigami 2006, Bjornsdottir-Butler 2017, Zou 2015]
Substrates and products in Klebsiella aerogenes: L-His -> Histamine + CO2 [Guirard 1987, Kamath 1991]; L-histidine -> histamine + CO2 (structure-function relationship, molecular modeling, overview) [Okigami 2006]
Cofactors in Klebsiella aerogenes: pyridoxal 5'-phosphate (contains 1 mol of pyridoxal 5'-phosphate per mol of subunit) [Guirard 1987, Kamath 1991]; pyridoxal 5'-phosphate (dependent on, binding structure involving a Schiff base, overview) [Okigami 2006]
Metals and ions in Klebsiella aerogenes: Ca2+ (activates by 17.20%) [Zou 2015]; Mn2+ (activates by 23.42%) [Zou 2015]
Inhibitors (-) in Klebsiella aerogenes: alpha-Fluoromethylhistidine [Guirard 1987]; alpha-Methylhistidine [Guirard 1987]; carnosine [Guirard 1987]; dithiothreitol [Guirard 1987]; Histidine methyl ester [Guirard 1987]; Hydrazine sulfate [Guirard 1987]; SDS [Zou 2015]
KM in Klebsiella aerogenes: 2.2 mM for L-His [Guirard 1987]; 2.6 mM for L-His [Kamath 1991]; Lineweaver-Burk kinetics [Zou 2015]; 0.21 mM for L-histidine (pH 6.5, 40°C) [Zou 2015]
Specific activity in Klebsiella aerogenes: 121 µmol/min/mg [Guirard 1987]; 153 µmol/min/mg [Kamath 1991]
Subunits in Klebsiella aerogenes: dimer (2 * 50000, SDS-PAGE) [Guirard 1987]; structure-function relationship, molecular modeling, overview [Okigami 2006]; x * 52400, SDS-PAGE [Zou 2015]
Molecular weight in Klebsiella aerogenes: 50000 Da (2 * 50000, SDS-PAGE) [Guirard 1987]
pH optimum in Klebsiella aerogenes: 6.5 [Guirard 1987, Kamath 1991, Zou 2015]
Temperature optimum in Klebsiella aerogenes: 40 °C [Zou 2015]
pH stability in Klebsiella aerogenes: 4-8 (purified native enzyme, stable at) [Zou 2015]
Thermal stability in Klebsiella aerogenes: 50-60 °C (heat resistance analysis of the enzyme at 50-100°C, and determination of D-value 1.6-6.3 and z-value 18.0 for the Enterobacter aerogenes strain, isolated from tuna, at 50-65°C. The enzyme is inactivated at 60°C) [Bjornsdottir-Butler 2017]; 4-50 °C (purified native enzyme, highly stable at) [Zou 2015]
Cloning in Klebsiella aerogenes: expression in Escherichia coli [Kamath 1991]; DNA and amino acid sequence analysis and comparison, intron-exon relationships, phylogenetic analysis, overview [Okigami 2006]; gene hdc, recombinant expression of His-tagged enzyme in Escherichia coli [Bjornsdottir-Butler 2017]
Purification in Klebsiella aerogenes: recombinant His-tagged enzyme from Escherichia coli by cobalt affinity chromatography [Bjornsdottir-Butler 2017]; native enzyme by ammonium sulfate fractionation, gel filtration, and anion exchange chromatography, to homogeneity [Zou 2015]
Application in Klebsiella aerogenes: medicine (confirmatory test for identification of Enterobacter aerogenes) [Wauters 2004]
Names used in Klebsiella aerogenes: HDC [Okigami 2006, Bjornsdottir-Butler 2017, Zou 2015]

Protein in Oenococcus oeni: studied in [Coton 1998, Lucas 2008, Landete 2008]; isolated from wine, gene hdc [Landete 2006]; hdcA (O66000) [Satomi 2008]
Natural substrates and products in Oenococcus oeni: L-histidine -> histamine + CO2 (expression of hdc is also mediated by the bacterial growth phase, overview) [Landete 2006]
Substrates and products in Oenococcus oeni: L-His -> Histamine + CO2 [Coton 1998]; L-histidine -> histamine + CO2 [Landete 2006, Lucas 2008, Satomi 2008, Landete 2008]
Cofactors in Oenococcus oeni: pyridoxal 5'-phosphate (activates, but does not influence the enzyme expression level) [Landete 2006]; pyridoxal 5'-phosphate [Lucas 2008, Satomi 2008, Landete 2008]; pyruvoyl-residue at the NH2-terminus [Satomi 2008]
Activators (+) in Oenococcus oeni: L-histidine induces the expression of the histidine decarboxylase gene hdc [Landete 2006]; pyridoxal 5'-phosphate (activates, but does not influence the enzyme expression level) [Landete 2006]; ethanol (does not increase hdc gene expression or activity in cells, but increases HDC activity) [Landete 2008]; tartaric acid, L-lactic acid, and sulfur dioxide have no effect on enzyme synthesis and activity [Landete 2008]
Inhibitors (-) in Oenococcus oeni: histamine [Coton 1998]; histamine causes a decrease in the expression of gene hdc [Landete 2006]; Citric acid (diminishes hdc gene expression) [Landete 2008]; D-fructose (diminishes hdc gene expression) [Landete 2008]; D-glucose (diminishes hdc gene expression) [Landete 2008]; malic acid (diminishes hdc gene expression) [Landete 2008]
KM in Oenococcus oeni: 0.33 mM for L-His [Coton 1998]
Specific activity in Oenococcus oeni: 17.26 µmol/min/mg [Coton 1998]
Subunits in Oenococcus oeni: hexamer (6 * 25380, alpha, + 6 * 8840, beta, synthesized as a precursor proHDC pi6 of MW 205000. A cleavage between Ser81 and Ser82 generates the alpha and beta chains, calculation from nucleotide sequence) [Coton 1998]
Molecular weight in Oenococcus oeni: 8840 Da (6 * 25380, alpha, + 6 * 8840, beta, synthesized as a precursor proHDC pi6 of MW 205000. A cleavage between Ser81 and Ser82 generates the alpha and beta chains, calculation from nucleotide sequence) [Coton 1998]; 25380 Da (6 * 25380, alpha, + 6 * 8840, beta, synthesized as a precursor proHDC pi6 of MW 205000. A cleavage between Ser81 and Ser82 generates the alpha and beta chains, calculation from nucleotide sequence) [Coton 1998]
pH optimum in Oenococcus oeni: 4.8 [Coton 1998]; 4.8 (assay at) [Landete 2006]; 8 [Landete 2008]
Temperature optimum in Oenococcus oeni: 37 °C (assay at) [Landete 2006]; 28 °C [Landete 2008]
Temperature range in Oenococcus oeni: 4-50 °C (HDC activity is very low at 4 and 50°C) [Landete 2008]
pH stability in Oenococcus oeni: 8.5 (activity drops by 86% at pH 8.5) [Landete 2008]
Cloning in Oenococcus oeni: expressed in Escherichia coli DH5alpha cells [Satomi 2008]
Names used in Oenococcus oeni: HDC [Landete 2006, Lucas 2008, Satomi 2008, Landete 2008]; pyruvoyl-dependent histidine decarboxylase [Satomi 2008]

Protein in Photobacterium phosphoreum: hdc (Q83VD3) [Takahashi 2003]; two histidine decarboxylases: a constitutive and an inducible enzyme [Morii 2004]; hdc (Q1JU61), hdc (Q1JU62) (hdc (Q1JU61): gene hdc; hdc (Q1JU62): gene hdc) [Kanki 2007]; Q846V2 [Okigami 2006]
Natural substrates and products in Photobacterium phosphoreum: L-histidine -> histamine + CO2 [Takahashi 2003, Okigami 2006]; L-histidine -> histamine + CO2 (histamine-producing bacteria, such as Photobacterium phosphoreum, possess histidine decarboxylase, which is responsible for histamine fish poisoning due to to the ingestion of fish containing high levels of histamine produced by the bacteria) [Kanki 2007]
Substrates and products in Photobacterium phosphoreum: L-histidine -> histamine + CO2 [Kanki 2007]; L-histidine -> histamine + CO2 (structure-function relationship, molecular modeling, overview) [Okigami 2006]
Cofactors in Photobacterium phosphoreum: pyridoxal 5'-phosphate (dependent on, binding structure involving a Schiff base, overview) [Okigami 2006]
Metals and ions in Photobacterium phosphoreum: constitutive and inducible enzyme show optimal activity in absence of NaCl [Morii 2004]
Inhibitors (-) in Photobacterium phosphoreum: NaCl [Kanki 2007]
Specific activity in Photobacterium phosphoreum: 143 µmol/min/mg (purified recombinant enzyme) [Kanki 2007]; 144 µmol/min/mg (purified recombinant enzyme) [Kanki 2007]
Subunits in Photobacterium phosphoreum: structure-function relationship, molecular modeling, overview [Okigami 2006]
pH optimum in Photobacterium phosphoreum: 7 [Kanki 2007]
pH range in Photobacterium phosphoreum: 6 (constitutive enzyme) [Morii 2004]; 6.5 (inducible enzyme) [Morii 2004]; 5.5-8.5 (rapid loss of activity below pH 5.5) [Kanki 2007]
Temperature optimum in Photobacterium phosphoreum: 30 °C (inducible enzyme) [Morii 2004]; 40 °C (constitutive enzyme) [Morii 2004]; 30 °C [Kanki 2007]
Temperature range in Photobacterium phosphoreum: 4-50 °C (low activity at 50°C) [Kanki 2007]
Thermal stability in Photobacterium phosphoreum: 4-50 °C (low activity at 50°C) [Kanki 2007]
Storage in Photobacterium phosphoreum: -20°C, purified recombinant enzyme, 3 months [Kanki 2007]; -20°C, purified recombinant enzyme, 3 months, complete loss of activity [Kanki 2007]
Cloning in Photobacterium phosphoreum: gene hdc, DNA and amino acid sequence determination and analysis [Kanki 2007]; DNA and amino acid sequence analysis and comparison, intron-exon relationships, phylogenetic analysis, overview [Okigami 2006]
Names used in Photobacterium phosphoreum: HDC [Takahashi 2003, Kanki 2007, Okigami 2006]

Protein in Lentilactobacillus hilgardii: isolated from wine, gene hdc [Landete 2006]; hdcA (Q5DLT9) (strain 0006) [Satomi 2008]; studied in [Landete 2008, Lamberti 2011]
Natural substrates and products in Lentilactobacillus hilgardii: L-histidine -> histamine + CO2 (expression of hdc is also mediated by the bacterial growth phase, overview) [Landete 2006]
Substrates and products in Lentilactobacillus hilgardii: L-histidine -> histamine + CO2 [Landete 2006, Satomi 2008, Landete 2008]
Cofactors in Lentilactobacillus hilgardii: pyridoxal 5'-phosphate (activates, but does not influence the enzyme expression level) [Landete 2006]; pyruvoyl-residue at the NH2-terminus [Satomi 2008]; pyridoxal 5'-phosphate [Satomi 2008, Landete 2008]
Activators (+) in Lentilactobacillus hilgardii: L-histidine induces the expression of the histidine decarboxylase gene hdc [Landete 2006]; pyridoxal 5'-phosphate (activates, but does not influence the enzyme expression level) [Landete 2006]; ethanol (does not increase hdc gene expression or activity in cells, but increases HDC activity, 122% activity at 10% ethanol) [Landete 2008]; tartaric acid, L-lactic acid, and sulfur dioxide have no effect on enzyme synthesis and activity [Landete 2008]
Inhibitors (-) in Lentilactobacillus hilgardii: histamine causes a decrease in the expression of gene hdc [Landete 2006]; L-Citric acid (19% hdc gene expression at 0.8 g/l) [Landete 2008]; L-Fructose (46% hdc gene expression at 50 g/l) [Landete 2008]; L-Glucose (22% hdc gene expression at 50 g/l) [Landete 2008]; L-Malic acid (26% hdc gene expression at 4 g/l) [Landete 2008]
Expression in Lentilactobacillus hilgardii: up-regulated (when the cultures are supplemented with L-histidine, a 4fold increase in the HDC concentration is observed compared to the control conditions. When L-arginine is present in the medium together with histidine, the HDC concentration is only 2fold higher than the basal level) [Lamberti 2011]
pH optimum in Lentilactobacillus hilgardii: 4.8 (assay at) [Landete 2006]; 8 [Landete 2008]
Temperature optimum in Lentilactobacillus hilgardii: 37 °C (assay at) [Landete 2006]; 28 °C [Landete 2008]
Temperature range in Lentilactobacillus hilgardii: 4-50 °C (HDC activity is very low at 4 and 50°C) [Landete 2008]
pH stability in Lentilactobacillus hilgardii: 8.5 (activity drops by 86% at pH 8.5) [Landete 2008]
Cloning in Lentilactobacillus hilgardii: expressed in Escherichia coli DH5alpha cells [Satomi 2008]
Names used in Lentilactobacillus hilgardii: HDC [Landete 2006, Satomi 2008, Landete 2008, Lamberti 2011]; pyruvoyl-dependent histidine decarboxylase [Satomi 2008]

Protein in Tetragenococcus muriaticus: JCM 10006T [Konagaya 2002]; hdcA (Q75UV3) (strain JCM10006) [Satomi 2008]
Natural substrates and products in Tetragenococcus muriaticus: L-histidine -> histamine + CO2 [Konagaya 2002]
Substrates and products in Tetragenococcus muriaticus: L-histidine -> histamine + CO2 [Satomi 2008]
Cofactors in Tetragenococcus muriaticus: pyruvoyl-residue at the NH2-terminus [Satomi 2008]; pyridoxal 5'-phosphate [Satomi 2008]
Inhibitors (-) in Tetragenococcus muriaticus: KCl (50% inhibition at 1.5 M) [Konagaya 2002]; NaCl (50% inhibition at 1.5 M) [Konagaya 2002]
KM in Tetragenococcus muriaticus: 0.74 mM for L-histidine [Konagaya 2002]
Specific activity in Tetragenococcus muriaticus: 1.6 µmol/min/mg [Konagaya 2002]
Subunits in Tetragenococcus muriaticus: dodecamer (alpha6beta6, 6 * 28800 + 6 * 13400, SDS-PAGE) [Konagaya 2002]
Molecular weight in Tetragenococcus muriaticus: 13400 Da (alpha6beta6, 6 * 28800 + 6 * 13400, SDS-PAGE) [Konagaya 2002]; 28800 Da (alpha6beta6, 6 * 28800 + 6 * 13400, SDS-PAGE) [Konagaya 2002]; 258000 Da (gel filtration) [Konagaya 2002]
pH optimum in Tetragenococcus muriaticus: 4.5-7 [Konagaya 2002]
pH range in Tetragenococcus muriaticus: 3.5-8 (50% of maximal activity at pH 3.5) [Konagaya 2002]
pI in Tetragenococcus muriaticus: 4.7-4.8 (isoelectric focusing) [Konagaya 2002]
Thermal stability in Tetragenococcus muriaticus: 40 °C (2% loss of activity after 20 min) [Konagaya 2002]; 70 °C (85% loss of activity after 20 min) [Konagaya 2002]; 80 °C (complete loss of activity after 20 min) [Konagaya 2002]
Cloning in Tetragenococcus muriaticus: expressed in Escherichia coli DH5alpha cells [Satomi 2008]
Purification in Tetragenococcus muriaticus: ammonium sulfate, anion-exchange column, hydroxyapatite column [Konagaya 2002]
Names used in Tetragenococcus muriaticus: HDC [Satomi 2008]; pyruvoyl-dependent histidine decarboxylase [Satomi 2008]

Protein in Streptococcus thermophilus: CHCC1524 [Trip 2011]; E7AXS8 [Tabanelli 2012]
Substrates and products in Streptococcus thermophilus: L-histidine -> histamine + CO2 [Trip 2011]
Cofactors in Streptococcus thermophilus: Pyruvoyl group (dependent on) [Trip 2011]
Activators (+) in Streptococcus thermophilus: HdcB (HdcB catalyses the maturation of pyruvoyl-dependent histidine decarboxylase by cleavage of the proenzyme which results in the formation of the pyruvoyl prosthetic group) [Trip 2011]
Inhibitors (-) in Streptococcus thermophilus: not inhibitory: NaCl up to 5% [Tabanelli 2012]
Variants in Streptococcus thermophilus: S82A (the HdcA mutant mimics the proenzyme) [Trip 2011]
Subunits in Streptococcus thermophilus: x * 37000, uncleaved proenzyme, SDS-PAGE [Trip 2011]; heterodimer (1 * 24000 + 1 * 12000, mature enzyme, SDS-PAGE) [Trip 2011]
Molecular weight in Streptococcus thermophilus: 12000 Da (1 * 24000 + 1 * 12000, mature enzyme, SDS-PAGE) [Trip 2011]; 24000 Da (1 * 24000 + 1 * 12000, mature enzyme, SDS-PAGE) [Trip 2011]; 37000 Da (x * 37000, uncleaved proenzyme, SDS-PAGE) [Trip 2011]
pH optimum in Streptococcus thermophilus: 4.5 [Tabanelli 2012]
pH range in Streptococcus thermophilus: 4.2 (83% of maximum activity) [Tabanelli 2012]; 6 (65% of maximum activity) [Tabanelli 2012]; 8 (18% of maximum activity) [Tabanelli 2012]
Thermal stability in Streptococcus thermophilus: 60 °C (20 min, 72% residual activity) [Tabanelli 2012]; 65 °C (20 min, 20% residual activity) [Tabanelli 2012]; 75 °C (2 min, inactivation) [Tabanelli 2012]
Cloning in Streptococcus thermophilus: expressed in Lactococcus lactis strain NZ9000 and Escherichia coli DH5alpha cells [Trip 2011]
Purification in Streptococcus thermophilus: Ni2+-NTA column chromatography [Trip 2011]
Application in Streptococcus thermophilus: nutrition (dairy products must be dedicated to a thorough risk analysis and development of strategies to contrast the presence of histaminogenic Streptococcus thermophilus strains in products from raw or mildly heat-treated milk. The HdcA enzyme in crude cell-free extracts is mostly active at acidic pH values common in dairy products. NaCl concentrations lower than 5% do not affect its activity. The enzyme is quite resistant to heat treatments resembling low pasteurization, but is inactivated at 75°C for 2 min) [Tabanelli 2012]
Names used in Streptococcus thermophilus: HdcA [Trip 2011, Tabanelli 2012]; pyruvoyl-dependent histidine decarboxylase [Trip 2011]

Protein in Pediococcus parvulus: isolated from wine, gene hdc [Landete 2006]; studied in [Landete 2008]
Natural substrates and products in Pediococcus parvulus: L-histidine -> histamine + CO2 (expression of hdc is also mediated by the bacterial growth phase, overview) [Landete 2006]
Substrates and products in Pediococcus parvulus: L-histidine -> histamine + CO2 [Landete 2006, Landete 2008]
Cofactors in Pediococcus parvulus: pyridoxal 5'-phosphate (activates, but does not influence the enzyme expression level) [Landete 2006]; pyridoxal 5'-phosphate [Landete 2008]
Activators (+) in Pediococcus parvulus: L-histidine induces the expression of the histidine decarboxylase gene hdc [Landete 2006]; pyridoxal 5'-phosphate (activates, but does not influence the enzyme expression level) [Landete 2006]; ethanol (does not increase hdc gene expression or activity in cells, but increases HDC activity) [Landete 2008]; tartaric acid, L-lactic acid, and sulfur dioxide have no effect on enzyme synthesis and activity [Landete 2008]
Inhibitors (-) in Pediococcus parvulus: histamine causes a decrease in the expression of gene hdc [Landete 2006]; Citric acid (diminishes hdc gene expression) [Landete 2008]; D-fructose (diminishes hdc gene expression) [Landete 2008]; D-glucose (diminishes hdc gene expression) [Landete 2008]; malic acid (diminishes hdc gene expression) [Landete 2008]
pH optimum in Pediococcus parvulus: 4.8 (assay at) [Landete 2006]; 8 [Landete 2008]
Temperature optimum in Pediococcus parvulus: 37 °C (assay at) [Landete 2006]; 28 °C [Landete 2008]
Temperature range in Pediococcus parvulus: 4-50 °C (HDC activity is very low at 4 and 50°C) [Landete 2008]
pH stability in Pediococcus parvulus: 8.5 (activity drops by 86% at pH 8.5) [Landete 2008]
Names used in Pediococcus parvulus: HDC [Landete 2006, Landete 2008]

Protein in Clostridium perfringens: studied in [Rescei 1983, Kinoshita 1998, Coton 1998]
Substrates and products in Clostridium perfringens: L-His -> Histamine + CO2 [Rescei 1983, Kinoshita 1998, Coton 1998]
Metals and ions in Clostridium perfringens: CaCl2 (maximal activity is observed only in the presence of high concentrations of various salts: KCl, NaCl, NaBr, K2SO4, CaCl2 or MgCl2) [Rescei 1983]; K2SO4 (maximal activity is observed only in the presence of high concentrations of various salts: KCl, NaCl, NaBr, K2SO4, CaCl2 or MgCl2) [Rescei 1983]; KCl (maximal activity is observed only in the presence of high concentrations of various salts: KCl, NaCl, NaBr, K2SO4, CaCl2 or MgCl2) [Rescei 1983]; MgCl2 (maximal activity is observed only in the presence of high concentrations of various salts: KCl, NaCl, NaBr, K2SO4, CaCl2 or MgCl2) [Rescei 1983]; NaBr (maximal activity is observed only in the presence of high concentrations of various salts: KCl, NaCl, NaBr, K2SO4, CaCl2 or MgCl2) [Rescei 1983]; NaCl (maximal activity is observed only in the presence of high concentrations of various salts: KCl, NaCl, NaBr, K2SO4, CaCl2 or MgCl2) [Rescei 1983]
Activators (+) in Clostridium perfringens: pyruvate (pyruvoyl-group is covalently bound to the alpha-subunit and undergoes Schiff base formation with histamine) [Rescei 1983]
Inhibitors (-) in Clostridium perfringens: Cyanoborohydride (NaCNBH3) [Rescei 1983]; histamine [Rescei 1983, Coton 1998]; Shoyuflavones (isolated from soy sauce) [Kinoshita 1998]
KM in Clostridium perfringens: 0.3 mM for L-His [Rescei 1983]
Specific activity in Clostridium perfringens: 7 µmol/min/mg [Rescei 1983]
Subunits in Clostridium perfringens: dodecamer (6 * 27000, alpha, + 6 * 9000, beta, SDS-PAGE) [Rescei 1983]
Molecular weight in Clostridium perfringens: 9000 Da (6 * 27000, alpha, + 6 * 9000, beta, SDS-PAGE) [Rescei 1983]; 27000 Da (6 * 27000, alpha, + 6 * 9000, beta, SDS-PAGE) [Rescei 1983]
pH optimum in Clostridium perfringens: 4.5 [Rescei 1983]

Protein in Photobacterium damselae: hdc (Q83VD2) (strain ATCC 33539T) [Takahashi 2003]; hdc (Q1JU60) (gene hdc) [Kanki 2007]
Natural substrates and products in Photobacterium damselae: L-histidine -> histamine + CO2 [Takahashi 2003]; L-histidine -> histamine + CO2 (histamine-producing bacteria, such as Photobacterium damselae, possess histidine decarboxylase, which is responsible for histamine fish poisoning due to to the ingestion of fish containing high levels of histamine produced by the bacteria) [Kanki 2007]
Substrates and products in Photobacterium damselae: L-histidine -> histamine + CO2 [Kanki 2007]
Inhibitors (-) in Photobacterium damselae: NaCl [Kanki 2007]
Specific activity in Photobacterium damselae: 147 µmol/min/mg (purified recombinant enzyme) [Kanki 2007]
pH optimum in Photobacterium damselae: 6 [Kanki 2007]
pH range in Photobacterium damselae: 4.5-8.5 [Kanki 2007]
Temperature optimum in Photobacterium damselae: 40 °C [Kanki 2007]
Temperature range in Photobacterium damselae: 4-50 °C (50% of maximal activity at 50°C, no activity at 60°C) [Kanki 2007]
Storage in Photobacterium damselae: -20°C, purified recombinant enzyme, 3 months [Kanki 2007]
Cloning in Photobacterium damselae: gene hdc, DNA and amino acid sequence determination and analysis [Kanki 2007]
Names used in Photobacterium damselae: HDC [Takahashi 2003, Kanki 2007]

Protein in Staphylococcus epidermidis: hdcA (B3Y006) [Furutani 2014]
Substrates and products in Staphylococcus epidermidis: L-histidine -> histamine + CO2 [Furutani 2014]; no substrates: lysine, arginine, tyrosine, tryptophan or ornithine [Furutani 2014]
Inhibitors (-) in Staphylococcus epidermidis: NaCl (2 M, 50% residual activity, 4.3 M, residual activity is 80%, 69%, and 38% of that of the enzyme in NaCl-free conditions at pH 5.0, 5.5, 6.0, respectively) [Furutani 2014]
KM in Staphylococcus epidermidis: 1.1 mM for L-histidine (pH 4.8, 37°C) [Furutani 2014]
Specific activity in Staphylococcus epidermidis: 32.75 µmol/min/mg (pH 4.8, 37°C) [Furutani 2014]
Subunits in Staphylococcus epidermidis: multimer (putative alpha-chain of 27-30 kDa, beta-chain of 7-9 kDa, and a third 35-37 kDa band, SDS-PAGE) [Furutani 2014]
Molecular weight in Staphylococcus epidermidis: 121000 Da (gel filtration) [Furutani 2014]
pH optimum in Staphylococcus epidermidis: 6 [Furutani 2014]
pH range in Staphylococcus epidermidis: 4 (about 50% of maximum activity) [Furutani 2014]; 7 (sharp decline in activiy above) [Furutani 2014]
Temperature optimum in Staphylococcus epidermidis: 60 °C [Furutani 2014]
Temperature range in Staphylococcus epidermidis: 83 °C (83% of maximum activity) [Furutani 2014]
Storage in Staphylococcus epidermidis: -30°C, stable for 7 days [Furutani 2014]

References:
[Rescei 1983] Rescei, P.A.; Moore, W.M.; Snell, E.E. Pyruvoyl-dependent histidine decarboxylase from Clostridium perfringens and Lactobacillus buchneri (1983), J. Biol. Chem., 258, 439-444.
[Guirard 1987] Guirard, B.M.; Snell, E.E. Purification and properties of pyridoxal-5'-phosphate-dependent histidine decarboxylase from Klebsiella planticola and Enterobacter aerogenes (1987), J. Bacteriol., 169, 3963-3968.
[Kinoshita 1998] Kinoshita, E.; Saito, M. Novel histamine measurement by HPLC analysis used to assay histidine decarboxylase inhibitory activity of shoyuflavones (1998), Biosci. Biotechnol. Biochem., 62, 1488-1491.
[Kamath 1991] Kamath, A.V.; Vaaler, G.L.; Snell, E.E. Pyridoxal phosphate-dependent histidine decarboxylases: Cloning, sequencing, and expression of genes from Klebsiella planticola and Enterobacter aerogenes and properties of the overexpressed enzymes (1991), J. Biol. Chem., 266, 9432-9437.
[Coton 1998] Coton, E.; Rollan, G.C.; Lonvaud-Funel, A. Histidine carboxylase of Leuconostoc oenos 9204: purification, kinetic properties, cloning and nucleotide sequence of the hdc gene (1998), J. Appl. Microbiol., 84, 143-151.
[Takahashi 2003] Takahashi, H.; Kimura, B.; Yoshikawa, M.; Fujii, T. Cloning and sequencing of the histidine decarboxylase genes of gram-negative, histamine-producing bacteria and their application in detection and identification of these organisms in fish (2003), Appl. Environ. Microbiol., 69, 2568-2579.
[Konagaya 2002] Konagaya, Y.; Kimura, B.; Ishida, M.; Fujii, T. Purification and properties of a histidine decarboxylase from Tetragenococcus muriaticus, a halophilic lactic acid bacterium (2002), J. Appl. Microbiol., 92, 1136-1142.
[Wauters 2004] Wauters, G.; Avesani, V.; Charlier, J.; Janssens, M.; Delmee, M. Histidine decarboxylase in Enterobacteriaceae revisited (2004), J. Clin. Microbiol., 42, 5923-5924.
[Morii 2004] Morii, H.; Kasama, K. Activity of two histidine decarboxylases from Photobacterium phosphoreum at different temperatures, pHs, and NaCl concentrations (2004), J. Food Prot., 67, 1736-1742.
[Kanki 2007] Kanki, M.; Yoda, T.; Tsukamoto, T.; Baba, E. Histidine decarboxylases and their role in accumulation of histamine in tuna and dried saury (2007), Appl. Environ. Microbiol., 73, 1467-1473.
[Landete 2006] Landete, J.M.; Pardo, I.; Ferrer, S. Histamine, histidine, and growth-phase mediated regulation of the histidine decarboxylase gene in lactic acid bacteria isolated from wine (2006), FEMS Microbiol. Lett., 260, 84-90.
[Moya-Garcia 2006] Moya-Garcia, A.A.; Pino-Angeles, A.; Sanchez-Jimenez, F. New structural insights to help in the search for selective inhibitors of mammalian pyridoxal 5-phosphate-dependent histidine decarboxylase (2006), Inflamm. Res., 55, S55-S56.
[Okigami 2006] Okigami, H.; Ueno, H. Bioinformatic study on histidine decarboxylase (2006), J. Biol. Macromol., 6, 11-27.
[Lucas 2008] Lucas, P.M.; Claisse, O.; Lonvaud-Funel, A. High frequency of histamine-producing bacteria in the enological environment and instability of the histidine decarboxylase production phenotype (2008), Appl. Environ. Microbiol., 74, 811-817.
[Satomi 2008] Satomi, M.; Furushita, M.; Oikawa, H.; Yoshikawa-Takahashi, M.; Yano, Y. Analysis of a 30 kbp plasmid encoding histidine decarboxylase gene in Tetragenococcus halophilus isolated from fish sauce (2008), Int. J. Food Microbiol., 126, 202-209.
[Landete 2008] Landete, J.M.; Pardo, I.; Ferrer, S. Regulation of hdc expression and HDC activity by enological factors in lactic acid bacteria (2008), J. Appl. Microbiol., 105, 1544-1551.
[Lamberti 2011] Lamberti, C.; Purrotti, M.; Mazzoli, R.; Fattori, P.; Barello, C.; Coisson, J.D.; Giunta, C.; Pessione, E. ADI pathway and histidine decarboxylation are reciprocally regulated in Lactobacillus hilgardii ISE 5211: proteomic evidence (2011), Amino Acids, 41, 517-527.
[Trip 2011] Trip, H.; Mulder, N.L.; Rattray, F.P.; Lolkema, J.S. HdcB, a novel enzyme catalysing maturation of pyruvoyl-dependent histidine decarboxylase (2011), Mol. Microbiol., 79, 861-871.
[Furutani 2014] Furutani, A.; Harada, Y.; Shozen, K.; Yokoi, K.; Saito, M.; Satomi, M. Purification and properties of a histidine decarboxylase from Staphylococcus epidermidis TYH1 isolated from Japanese fish-miso (2014), Fish. Sci., 80, 93-101.
[Tabanelli 2012] Tabanelli, G.; Torriani, S.; Rossi, F.; Rizzotti, L.; Gardini, F. Effect of chemico-physical parameters on the histidine decarboxylase (HdcA) enzymatic activity in Streptococcus thermophilus PRI60 (2012), J. Food Sci., 77, M231-M237.
[Bjornsdottir-Butler 2017] Bjornsdottir-Butler, K.; Bencsath, F.A.; McCarthy, S.; Benner, R.A. Heat resistance of histidine decarboxylase from Gram-negative histamine-producing bacteria in seafood (2017), J. Food Prot., 80, 1273-1279 .
[Zou 2015] Zou, Y.; Hu, W.; Jiang, A.; Tian, M. Partial purification and characterization of a novel histidine decarboxylase from Enterobacter aerogenes DL-1 (2015), Prep. Biochem. Biotechnol., 45, 605-615 .